Kinetic measurements of one enzymatic reaction
Sphingobium wenxiniae: pyrethroid hydrolase (EC 3.1.1.88), pytH (C0LA90). Source: Cloning of a novel pyrethroid-hydrolyzing carboxylesterase gene from Sphingobium sp. strain JZ-1 and characterization of the gene product (PMID 19581484).
  forward direction; rate law Michaelis-Menten; recombinant; pH 7.5, 37 °C; kcat 0.91 ± 0.04 s^-1, kcat/Km(Fenvalerate) 1.56e+06 ± 7e+04 M^-1 s^-1, Km(Fenvalerate) 5.85e-07 ± 2.6e-08 M

Reaction: H2O + Fenvalerate <-> Cyanide + 3-Phenoxybenzaldehyde + 2-(4-Chlorophenyl)-3-methylbutanoate (SABIO-RK)